Drug: Thioproperazine (INN)
KEGG drug D08585

Properties
Formula: C22H30N4O2S2
Exact mass: 446.1810
Mol weight: 446.63

Efficacy
Antipsychotic, Neuroleptic, Dopamine D2 receptor antagonist

Targets
DRD2

Pathways of the targets
Neuroactive ligand-receptor interaction (hsa04080)
Dopaminergic synapse (hsa04728)

Interactions
Drug interaction

Class
Neuropsychiatric agent
DG01478  Dopamine antagonist
DG01474  Dopamine D2-receptor antagonist
DG03200  Antipsychotic agent
DG01905  Phenothiazine antipsychotics

Classification
Anatomical Therapeutic Chemical (ATC) classification > N NERVOUS SYSTEM > N05 PSYCHOLEPTICS > N05A ANTIPSYCHOTICS > N05AB Phenothiazines with piperazine structure > N05AB08 Thioproperazine
Drug groups > Neuropsychiatric agent > DG01478  Dopamine antagonist > DG01474  Dopamine D2-receptor antagonist > DG00879  Thioproperazine
Drug groups > Neuropsychiatric agent > DG03200  Antipsychotic agent > DG01905  Phenothiazine antipsychotics > DG00879  Thioproperazine
Target-based classification of drugs > G Protein-coupled receptors > Rhodopsin family > Dopamine > DRD2

Comment
Phenothiazine derivative
ATC code: N05AB08
Chemical structure group: DG00879

Cross-references
CAS: 316-81-4
PubChem: 96025269
LigandBox: D08585
NIKKAJI: J5.665K
